# IscR regulon

Organism: Clostridium butyricum 5521
Source: RegPrecise 3
Regulator type: Transcription factor
Regulation mode: repressor
Size: 4 genes in 1 operons
Method: comparative genomics reconstruction; positions are relative to the first gene's start codon

Regulated operons:
- iscR-iscS-iscU-trmU. Site: CAATAGCCGAGTATTTTGATAAGATATAA at -61 (score 5.3). Genes: iscR (CBY_2622): Iron-sulfur cluster assembly transcription factor IscR; iscS (CBY_2621): Cysteine desulfurase (EC 2.8.1.7); iscU (CBY_2620): Iron-sulfur cluster assembly scaffold protein IscU/NifU-like; trmU (CBY_2619): tRNA (5-methylaminomethyl-2-thiouridylate)-methyltransferase (EC 2.1.1.61).

Biological process: Iron-sulfur cluster biogenesis
Effector: Iron-sulfur cluster redox state
Regulator family: Rrf2
Regulator locus tag: CBY_2622
Regulog: IscR - Clostridia-1
